RECON1 (BOUNDS) (SBML model, repository matthiaskoenig/sbmlutils) (part 4 of 4)

E.coli core DFBA model
Model version: 1
BOUNDS submodel
Submodel for dynamically calculating the flux bounds. The dynamically changing flux bounds are the input to the FBA model.
Description
This is a metabolism model of Homo sapiens in SBML format.
The content of this model has been carefully created in a manual research effort. This file has been exported from the software COBRApy and further processed with the JSBML-based ModelPolisher application.
Copyright © 2016 The Regents of the University of California.
Redistribution and use of any part of this model from BiGG Models knowledge-base, with or without modification, are permitted provided that the following conditions are met:
Redistributions of this SBML file must retain the above copyright notice, this list of conditions and the following disclaimer.
Redistributions in a different form must reproduce the above copyright notice, this list of conditions and the following disclaimer in the documentation and/or other materials provided with the distribution.
For specific licensing terms about this particular model and regulations of commercial use, see this model in BiGG Models knowledge-base.
References When using content from BiGG Models knowledge-base in your research works, please cite
King ZA, Lu JS, Dräger A, Miller PC, Federowicz S, Lerman JA, Ebrahim A, Palsson BO, and Lewis NE. (2015). BiGG Models: A platform for integrating, standardizing, and sharing genome-scale models. Nucl Acids Res. doi:10.1093/nar/gkv1049

ub_EX_whttdca_e = 999999 10^-3 mole 3600*second^-1; ub_EX_xolest2_hs_e = 999999 10^-3 mole 3600*second^-1; ub_EX_xolest_hs_e = 999999 10^-3 mole 3600*second^-1; ub_EX_xoltri24_e = 999999 10^-3 mole 3600*second^-1; ub_EX_xoltri25_e = 999999 10^-3 mole 3600*second^-1; ub_EX_xoltri27_e = 999999 10^-3 mole 3600*second^-1; ub_EX_xyl__D_e = 999999 10^-3 mole 3600*second^-1; ub_EX_xylt_e = 999999 10^-3 mole 3600*second^-1; ub_EX_gtocophe_e = 999999 10^-3 mole 3600*second^-1; fbalb_EX_M_10fthf5glu_e = -999999 10^-3 mole 3600*second^-1; fbalb_EX_M_10fthf6glu_e = -999999 10^-3 mole 3600*second^-1; fbalb_EX_M_10fthf7glu_e = -999999 10^-3 mole 3600*second^-1
fbalb_EX_M_10fthf_e = -999999 10^-3 mole 3600*second^-1; fbalb_EX_M_11_cis_retfa_e = -999999 10^-3 mole 3600*second^-1; fbalb_EX_M_13_cis_retnglc_e = -999999 10^-3 mole 3600*second^-1; fbalb_EX_M_1glyc_hs_e = -999999 10^-3 mole 3600*second^-1; fbalb_EX_M_1mncam_e = -999999 10^-3 mole 3600*second^-1; fbalb_EX_M_2425dhvitd2_e = -999999 10^-3 mole 3600*second^-1; fbalb_EX_M_2425dhvitd3_e = -999999 10^-3 mole 3600*second^-1; fbalb_EX_M_24nph_e = -999999 10^-3 mole 3600*second^-1; fbalb_EX_M_25hvitd2_e = -999999 10^-3 mole 3600*second^-1; fbalb_EX_M_25hvitd3_e = -999999 10^-3 mole 3600*second^-1; fbalb_EX_M_2hb_e = -999999 10^-3 mole 3600*second^-1; fbalb_EX_M_2mcit_e = -999999 10^-3 mole 3600*second^-1
fbalb_EX_M_34dhoxpeg_e = -999999 10^-3 mole 3600*second^-1; fbalb_EX_M_34dhphe_e = -999999 10^-3 mole 3600*second^-1; fbalb_EX_M_35cgmp_e = -999999 10^-3 mole 3600*second^-1; fbalb_EX_M_3aib__D_e = -999999 10^-3 mole 3600*second^-1; fbalb_EX_M_3aib_e = -999999 10^-3 mole 3600*second^-1; fbalb_EX_M_3mlda_e = -999999 10^-3 mole 3600*second^-1; fbalb_EX_M_4abut_e = -999999 10^-3 mole 3600*second^-1; fbalb_EX_M_4hdebrisoquine_e = -999999 10^-3 mole 3600*second^-1; fbalb_EX_M_4hphac_e = -999999 10^-3 mole 3600*second^-1; fbalb_EX_M_4mtolbutamide_e = -999999 10^-3 mole 3600*second^-1; fbalb_EX_M_4nph_e = -999999 10^-3 mole 3600*second^-1; fbalb_EX_M_4nphsf_e = -999999 10^-3 mole 3600*second^-1
fbalb_EX_M_4pyrdx_e = -999999 10^-3 mole 3600*second^-1; fbalb_EX_M_5adtststerone_e = -999999 10^-3 mole 3600*second^-1; fbalb_EX_M_5adtststeroneglc_e = -999999 10^-3 mole 3600*second^-1; fbalb_EX_M_5adtststerones_e = -999999 10^-3 mole 3600*second^-1; fbalb_EX_M_5dhf_e = -999999 10^-3 mole 3600*second^-1; fbalb_EX_M_5fthf_e = -999999 10^-3 mole 3600*second^-1; fbalb_EX_M_5homeprazole_e = -999999 10^-3 mole 3600*second^-1; fbalb_EX_M_5htrp_e = -999999 10^-3 mole 3600*second^-1; fbalb_EX_M_5mthf_e = -999999 10^-3 mole 3600*second^-1; fbalb_EX_M_5thf_e = -999999 10^-3 mole 3600*second^-1; fbalb_EX_M_6dhf_e = -999999 10^-3 mole 3600*second^-1; fbalb_EX_M_6htststerone_e = -999999 10^-3 mole 3600*second^-1
fbalb_EX_M_6thf_e = -999999 10^-3 mole 3600*second^-1; fbalb_EX_M_7dhf_e = -999999 10^-3 mole 3600*second^-1; fbalb_EX_M_7thf_e = -999999 10^-3 mole 3600*second^-1; fbalb_EX_M_9_cis_retfa_e = -999999 10^-3 mole 3600*second^-1; fbalb_EX_clpnd_e = -999999 10^-3 mole 3600*second^-1; fbalb_EX_cysi__L_e = -999999 10^-3 mole 3600*second^-1; fbalb_EX_Rtotal2_e = -999999 10^-3 mole 3600*second^-1; fbalb_EX_Rtotal3_e = -999999 10^-3 mole 3600*second^-1; fbalb_EX_Rtotal_e = -999999 10^-3 mole 3600*second^-1; fbalb_EX_Tyr_ggn_e = -999999 10^-3 mole 3600*second^-1; fbalb_EX_abt_e = -999999 10^-3 mole 3600*second^-1; fbalb_EX_ac_e = -999999 10^-3 mole 3600*second^-1
fbalb_EX_acac_e = -999999 10^-3 mole 3600*second^-1; fbalb_EX_acald_e = -999999 10^-3 mole 3600*second^-1; fbalb_EX_acetone_e = -999999 10^-3 mole 3600*second^-1; fbalb_EX_acgalfucgalacgalfuc12gal14acglcgalgluside_hs_e = -999999 10^-3 mole 3600*second^-1; fbalb_EX_acgalfucgalacgalfucgalacglcgal14acglcgalgluside_hs_e = -999999 10^-3 mole 3600*second^-1; fbalb_EX_acgam_e = -999999 10^-3 mole 3600*second^-1; fbalb_EX_ach_e = -999999 10^-3 mole 3600*second^-1; fbalb_EX_acn13acngalgbside_hs_e = -999999 10^-3 mole 3600*second^-1; fbalb_EX_acn23acngalgbside_hs_e = -999999 10^-3 mole 3600*second^-1; fbalb_EX_acnacngal14acglcgalgluside_hs_e = -999999 10^-3 mole 3600*second^-1; fbalb_EX_acnacngalgbside_hs_e = -999999 10^-3 mole 3600*second^-1; fbalb_EX_acngalacglcgal14acglcgalgluside_hs_e = -999999 10^-3 mole 3600*second^-1
fbalb_EX_ade_e = -999999 10^-3 mole 3600*second^-1; fbalb_EX_adn_e = -999999 10^-3 mole 3600*second^-1; fbalb_EX_adp_e = -999999 10^-3 mole 3600*second^-1; fbalb_EX_adprbp_e = -999999 10^-3 mole 3600*second^-1; fbalb_EX_adprib_e = -999999 10^-3 mole 3600*second^-1; fbalb_EX_adrn_e = -999999 10^-3 mole 3600*second^-1; fbalb_EX_adrnl_e = -999999 10^-3 mole 3600*second^-1; fbalb_EX_aflatoxin_e = -999999 10^-3 mole 3600*second^-1; fbalb_EX_ahandrostanglc_e = -999999 10^-3 mole 3600*second^-1; fbalb_EX_ak2lgchol_hs_e = -999999 10^-3 mole 3600*second^-1; fbalb_EX_akg_e = -999999 10^-3 mole 3600*second^-1; fbalb_EX_ala_B_e = -999999 10^-3 mole 3600*second^-1
fbalb_EX_ala__D_e = -999999 10^-3 mole 3600*second^-1; fbalb_EX_ala__L_e = -999999 10^-3 mole 3600*second^-1; fbalb_EX_aldstrn_e = -999999 10^-3 mole 3600*second^-1; fbalb_EX_amp_e = -999999 10^-3 mole 3600*second^-1; fbalb_EX_andrstrn_e = -999999 10^-3 mole 3600*second^-1; fbalb_EX_andrstrnglc_e = -999999 10^-3 mole 3600*second^-1; fbalb_EX_antipyrene_e = -999999 10^-3 mole 3600*second^-1; fbalb_EX_apnnox_e = -999999 10^-3 mole 3600*second^-1; fbalb_EX_appnn_e = -999999 10^-3 mole 3600*second^-1; fbalb_EX_aprgstrn_e = -999999 10^-3 mole 3600*second^-1; fbalb_EX_aqcobal_e = -999999 10^-3 mole 3600*second^-1; fbalb_EX_arab__L_e = -999999 10^-3 mole 3600*second^-1
fbalb_EX_arach_e = -999999 10^-3 mole 3600*second^-1; fbalb_EX_arachd_e = -999999 10^-3 mole 3600*second^-1; fbalb_EX_arg__L_e = -999999 10^-3 mole 3600*second^-1; fbalb_EX_ascb__L_e = -999999 10^-3 mole 3600*second^-1; fbalb_EX_asn__L_e = -999999 10^-3 mole 3600*second^-1; fbalb_EX_asp__D_e = -999999 10^-3 mole 3600*second^-1; fbalb_EX_asp__L_e = -999999 10^-3 mole 3600*second^-1; fbalb_EX_atp_e = -999999 10^-3 mole 3600*second^-1; fbalb_EX_avite1_e = -999999 10^-3 mole 3600*second^-1; fbalb_EX_avite2_e = -999999 10^-3 mole 3600*second^-1; fbalb_EX_bhb_e = -999999 10^-3 mole 3600*second^-1; fbalb_EX_bildglcur_e = -999999 10^-3 mole 3600*second^-1
fbalb_EX_bilglcur_e = -999999 10^-3 mole 3600*second^-1; fbalb_EX_bilirub_e = -999999 10^-3 mole 3600*second^-1; fbalb_EX_biocyt_e = -999999 10^-3 mole 3600*second^-1; fbalb_EX_btn_e = -999999 10^-3 mole 3600*second^-1; fbalb_EX_but_e = -999999 10^-3 mole 3600*second^-1; fbalb_EX_bvite_e = -999999 10^-3 mole 3600*second^-1; fbalb_EX_bz_e = -999999 10^-3 mole 3600*second^-1; fbalb_EX_ca2_e = -999999 10^-3 mole 3600*second^-1; fbalb_EX_camp_e = -999999 10^-3 mole 3600*second^-1; fbalb_EX_caro_e = -999999 10^-3 mole 3600*second^-1; fbalb_EX_carveol_e = -999999 10^-3 mole 3600*second^-1; fbalb_EX_cca_d3_e = -999999 10^-3 mole 3600*second^-1
fbalb_EX_cgly_e = -999999 10^-3 mole 3600*second^-1; fbalb_EX_chol_e = -999999 10^-3 mole 3600*second^-1; fbalb_EX_cholate_e = -999999 10^-3 mole 3600*second^-1; fbalb_EX_chsterol_e = -999999 10^-3 mole 3600*second^-1; fbalb_EX_chtn_e = -999999 10^-3 mole 3600*second^-1; fbalb_EX_cit_e = -999999 10^-3 mole 3600*second^-1; fbalb_EX_cl_e = -999999 10^-3 mole 3600*second^-1; fbalb_EX_cmp_e = -999999 10^-3 mole 3600*second^-1; fbalb_EX_co2_e = -999999 10^-3 mole 3600*second^-1; fbalb_EX_co_e = -999999 10^-3 mole 3600*second^-1; fbalb_EX_coumarin_e = -999999 10^-3 mole 3600*second^-1; fbalb_EX_creat_e = -999999 10^-3 mole 3600*second^-1
fbalb_EX_crmp_hs_e = -999999 10^-3 mole 3600*second^-1; fbalb_EX_crn_e = -999999 10^-3 mole 3600*second^-1; fbalb_EX_crvnc_e = -999999 10^-3 mole 3600*second^-1; fbalb_EX_csn_e = -999999 10^-3 mole 3600*second^-1; fbalb_EX_cspg_a_e = -999999 10^-3 mole 3600*second^-1; fbalb_EX_cspg_b_e = -999999 10^-3 mole 3600*second^-1; fbalb_EX_cspg_c_e = -999999 10^-3 mole 3600*second^-1; fbalb_EX_cspg_d_e = -999999 10^-3 mole 3600*second^-1; fbalb_EX_cspg_e_e = -999999 10^-3 mole 3600*second^-1; fbalb_EX_cyan_e = -999999 10^-3 mole 3600*second^-1; fbalb_EX_cys__L_e = -999999 10^-3 mole 3600*second^-1; fbalb_EX_cytd_e = -999999 10^-3 mole 3600*second^-1
fbalb_EX_dad_2_e = -999999 10^-3 mole 3600*second^-1; fbalb_EX_dad_5_e = -999999 10^-3 mole 3600*second^-1; fbalb_EX_dag_hs_e = -999999 10^-3 mole 3600*second^-1; fbalb_EX_dcsptn1_e = -999999 10^-3 mole 3600*second^-1; fbalb_EX_dcyt_e = -999999 10^-3 mole 3600*second^-1; fbalb_EX_debrisoquine_e = -999999 10^-3 mole 3600*second^-1; fbalb_EX_dgchol_e = -999999 10^-3 mole 3600*second^-1; fbalb_EX_dgsn_e = -999999 10^-3 mole 3600*second^-1; fbalb_EX_dhdascb_e = -999999 10^-3 mole 3600*second^-1; fbalb_EX_dheas_e = -999999 10^-3 mole 3600*second^-1; fbalb_EX_dhf_e = -999999 10^-3 mole 3600*second^-1; fbalb_EX_digalsgalside_hs_e = -999999 10^-3 mole 3600*second^-1
fbalb_EX_din_e = -999999 10^-3 mole 3600*second^-1; fbalb_EX_dlnlcg_e = -999999 10^-3 mole 3600*second^-1; fbalb_EX_dmantipyrine_e = -999999 10^-3 mole 3600*second^-1; fbalb_EX_dmhptcrn_e = -999999 10^-3 mole 3600*second^-1; fbalb_EX_dopa_e = -999999 10^-3 mole 3600*second^-1; fbalb_EX_dopasf_e = -999999 10^-3 mole 3600*second^-1; fbalb_EX_drib_e = -999999 10^-3 mole 3600*second^-1; fbalb_EX_duri_e = -999999 10^-3 mole 3600*second^-1; fbalb_EX_eaflatoxin_e = -999999 10^-3 mole 3600*second^-1; fbalb_EX_ebastine_e = -999999 10^-3 mole 3600*second^-1; fbalb_EX_ebastineoh_e = -999999 10^-3 mole 3600*second^-1; fbalb_EX_eicostet_e = -999999 10^-3 mole 3600*second^-1
fbalb_EX_elaid_e = -999999 10^-3 mole 3600*second^-1; fbalb_EX_estradiolglc_e = -999999 10^-3 mole 3600*second^-1; fbalb_EX_estriolglc_e = -999999 10^-3 mole 3600*second^-1; fbalb_EX_estroneglc_e = -999999 10^-3 mole 3600*second^-1; fbalb_EX_estrones_e = -999999 10^-3 mole 3600*second^-1; fbalb_EX_etoh_e = -999999 10^-3 mole 3600*second^-1; fbalb_EX_fe2_e = -999999 10^-3 mole 3600*second^-1; fbalb_EX_fe3_e = -999999 10^-3 mole 3600*second^-1; fbalb_EX_fol_e = -999999 10^-3 mole 3600*second^-1; fbalb_EX_for_e = -999999 10^-3 mole 3600*second^-1; fbalb_EX_fru_e = -999999 10^-3 mole 3600*second^-1; fbalb_EX_fuc13galacglcgal14acglcgalgluside_hs_e = -999999 10^-3 mole 3600*second^-1
fbalb_EX_fuc14galacglcgalgluside_hs_e = -999999 10^-3 mole 3600*second^-1; fbalb_EX_fuc__L_e = -999999 10^-3 mole 3600*second^-1; fbalb_EX_fucacgalfucgalacglcgalgluside_hs_e = -999999 10^-3 mole 3600*second^-1; fbalb_EX_fucacngal14acglcgalgluside_hs_e = -999999 10^-3 mole 3600*second^-1; fbalb_EX_fucacngalacglcgalgluside_hs_e = -999999 10^-3 mole 3600*second^-1; fbalb_EX_fucfuc12gal14acglcgalgluside_hs_e = -999999 10^-3 mole 3600*second^-1; fbalb_EX_fucfuc132galacglcgal14acglcgalgluside_hs_e = -999999 10^-3 mole 3600*second^-1; fbalb_EX_fucfucfucgalacglc13galacglcgal14acglcgalgluside_hs_e = -999999 10^-3 mole 3600*second^-1; fbalb_EX_fucfucfucgalacglcgal14acglcgalgluside_hs_e = -999999 10^-3 mole 3600*second^-1; fbalb_EX_fucfucgalacglcgalgluside_hs_e = -999999 10^-3 mole 3600*second^-1; fbalb_EX_fucgal14acglcgalgluside_hs_e = -999999 10^-3 mole 3600*second^-1; fbalb_EX_fucgalfucgalacglcgalgluside_hs_e = -999999 10^-3 mole 3600*second^-1
fbalb_EX_fucgalgbside_hs_e = -999999 10^-3 mole 3600*second^-1; fbalb_EX_gal_e = -999999 10^-3 mole 3600*second^-1; fbalb_EX_galacglcgalgbside_hs_e = -999999 10^-3 mole 3600*second^-1; fbalb_EX_galfuc12gal14acglcgalgluside_hs_e = -999999 10^-3 mole 3600*second^-1; fbalb_EX_galfucgalacglcgal14acglcgalgluside_hs_e = -999999 10^-3 mole 3600*second^-1; fbalb_EX_galgalfucfucgalacglcgalacglcgal14acglcgalgluside_hs_e = -999999 10^-3 mole 3600*second^-1; fbalb_EX_galgalgalthcrm_hs_e = -999999 10^-3 mole 3600*second^-1; fbalb_EX_gam_e = -999999 10^-3 mole 3600*second^-1; fbalb_EX_gbside_hs_e = -999999 10^-3 mole 3600*second^-1; fbalb_EX_gchola_e = -999999 10^-3 mole 3600*second^-1; fbalb_EX_gd1b2_hs_e = -999999 10^-3 mole 3600*second^-1; fbalb_EX_gd1c_hs_e = -999999 10^-3 mole 3600*second^-1
fbalb_EX_gdchola_e = -999999 10^-3 mole 3600*second^-1; fbalb_EX_gdp_e = -999999 10^-3 mole 3600*second^-1; fbalb_EX_glc__D_e = -999999 10^-3 mole 3600*second^-1; fbalb_EX_gln__L_e = -999999 10^-3 mole 3600*second^-1; fbalb_EX_glu__L_e = -999999 10^-3 mole 3600*second^-1; fbalb_EX_gluala_e = -999999 10^-3 mole 3600*second^-1; fbalb_EX_gly_e = -999999 10^-3 mole 3600*second^-1; fbalb_EX_glyb_e = -999999 10^-3 mole 3600*second^-1; fbalb_EX_glyc_e = -999999 10^-3 mole 3600*second^-1; fbalb_EX_glyc__S_e = -999999 10^-3 mole 3600*second^-1; fbalb_EX_glygn2_e = -999999 10^-3 mole 3600*second^-1; fbalb_EX_glygn4_e = -999999 10^-3 mole 3600*second^-1
fbalb_EX_glygn5_e = -999999 10^-3 mole 3600*second^-1; fbalb_EX_gmp_e = -999999 10^-3 mole 3600*second^-1; fbalb_EX_gp1c_hs_e = -999999 10^-3 mole 3600*second^-1; fbalb_EX_gp1calpha_hs_e = -999999 10^-3 mole 3600*second^-1; fbalb_EX_gq1b_hs_e = -999999 10^-3 mole 3600*second^-1; fbalb_EX_gq1balpha_hs_e = -999999 10^-3 mole 3600*second^-1; fbalb_EX_gsn_e = -999999 10^-3 mole 3600*second^-1; fbalb_EX_gt1a_hs_e = -999999 10^-3 mole 3600*second^-1; fbalb_EX_gthox_e = -999999 10^-3 mole 3600*second^-1; fbalb_EX_gthrd_e = -999999 10^-3 mole 3600*second^-1; fbalb_EX_gtp_e = -999999 10^-3 mole 3600*second^-1; fbalb_EX_gua_e = -999999 10^-3 mole 3600*second^-1
fbalb_EX_h2o2_e = -999999 10^-3 mole 3600*second^-1; fbalb_EX_h2o_e = -999999 10^-3 mole 3600*second^-1; fbalb_EX_h_e = -999999 10^-3 mole 3600*second^-1; fbalb_EX_ha_e = -999999 10^-3 mole 3600*second^-1; fbalb_EX_ha_pre1_e = -999999 10^-3 mole 3600*second^-1; fbalb_EX_hco3_e = -999999 10^-3 mole 3600*second^-1; fbalb_EX_hcoumarin_e = -999999 10^-3 mole 3600*second^-1; fbalb_EX_hdca_e = -999999 10^-3 mole 3600*second^-1; fbalb_EX_hdcea_e = -999999 10^-3 mole 3600*second^-1; fbalb_EX_hestratriol_e = -999999 10^-3 mole 3600*second^-1; fbalb_EX_hexc_e = -999999 10^-3 mole 3600*second^-1; fbalb_EX_his__L_e = -999999 10^-3 mole 3600*second^-1
fbalb_EX_hista_e = -999999 10^-3 mole 3600*second^-1; fbalb_EX_hom__L_e = -999999 10^-3 mole 3600*second^-1; fbalb_EX_hpdca_e = -999999 10^-3 mole 3600*second^-1; fbalb_EX_hspg_e = -999999 10^-3 mole 3600*second^-1; fbalb_EX_htaxol_e = -999999 10^-3 mole 3600*second^-1; fbalb_EX_hxan_e = -999999 10^-3 mole 3600*second^-1; fbalb_EX_i_e = -999999 10^-3 mole 3600*second^-1; fbalb_EX_idp_e = -999999 10^-3 mole 3600*second^-1; fbalb_EX_ile__L_e = -999999 10^-3 mole 3600*second^-1; fbalb_EX_imp_e = -999999 10^-3 mole 3600*second^-1; fbalb_EX_inost_e = -999999 10^-3 mole 3600*second^-1; fbalb_EX_ins_e = -999999 10^-3 mole 3600*second^-1
fbalb_EX_k_e = -999999 10^-3 mole 3600*second^-1; fbalb_EX_ksi_e = -999999 10^-3 mole 3600*second^-1; fbalb_EX_ksi_deg1_e = -999999 10^-3 mole 3600*second^-1; fbalb_EX_ksii_core2_e = -999999 10^-3 mole 3600*second^-1; fbalb_EX_ksii_core4_e = -999999 10^-3 mole 3600*second^-1; fbalb_EX_lac__D_e = -999999 10^-3 mole 3600*second^-1; fbalb_EX_lac__L_e = -999999 10^-3 mole 3600*second^-1; fbalb_EX_lcts_e = -999999 10^-3 mole 3600*second^-1; fbalb_EX_leu__L_e = -999999 10^-3 mole 3600*second^-1; fbalb_EX_leuktrC4_e = -999999 10^-3 mole 3600*second^-1; fbalb_EX_lgnc_e = -999999 10^-3 mole 3600*second^-1; fbalb_EX_limnen_e = -999999 10^-3 mole 3600*second^-1
fbalb_EX_lipoate_e = -999999 10^-3 mole 3600*second^-1; fbalb_EX_lneldc_e = -999999 10^-3 mole 3600*second^-1; fbalb_EX_lnlc_e = -999999 10^-3 mole 3600*second^-1; fbalb_EX_lnlnca_e = -999999 10^-3 mole 3600*second^-1; fbalb_EX_lnlncg_e = -999999 10^-3 mole 3600*second^-1; fbalb_EX_lpchol_hs_e = -999999 10^-3 mole 3600*second^-1; fbalb_EX_lys__L_e = -999999 10^-3 mole 3600*second^-1; fbalb_EX_mag_hs_e = -999999 10^-3 mole 3600*second^-1; fbalb_EX_malt_e = -999999 10^-3 mole 3600*second^-1; fbalb_EX_malttr_e = -999999 10^-3 mole 3600*second^-1; fbalb_EX_man_e = -999999 10^-3 mole 3600*second^-1; fbalb_EX_meoh_e = -999999 10^-3 mole 3600*second^-1
fbalb_EX_mepi_e = -999999 10^-3 mole 3600*second^-1; fbalb_EX_mercplaccys_e = -999999 10^-3 mole 3600*second^-1; fbalb_EX_met__L_e = -999999 10^-3 mole 3600*second^-1; fbalb_EX_mthgxl_e = -999999 10^-3 mole 3600*second^-1; fbalb_EX_n2m2nmasn_e = -999999 10^-3 mole 3600*second^-1; fbalb_EX_na1_e = -999999 10^-3 mole 3600*second^-1; fbalb_EX_nac_e = -999999 10^-3 mole 3600*second^-1; fbalb_EX_nad_e = -999999 10^-3 mole 3600*second^-1; fbalb_EX_nadp_e = -999999 10^-3 mole 3600*second^-1; fbalb_EX_ncam_e = -999999 10^-3 mole 3600*second^-1; fbalb_EX_nh4_e = -999999 10^-3 mole 3600*second^-1; fbalb_EX_nifedipine_e = -999999 10^-3 mole 3600*second^-1
fbalb_EX_no_e = -999999 10^-3 mole 3600*second^-1; fbalb_EX_npthl_e = -999999 10^-3 mole 3600*second^-1; fbalb_EX_nrpphr_e = -999999 10^-3 mole 3600*second^-1; fbalb_EX_nrpphrsf_e = -999999 10^-3 mole 3600*second^-1; fbalb_EX_nrvnc_e = -999999 10^-3 mole 3600*second^-1; fbalb_EX_o2_e = -999999 10^-3 mole 3600*second^-1; fbalb_EX_o2s_e = -999999 10^-3 mole 3600*second^-1; fbalb_EX_oagd3_hs_e = -999999 10^-3 mole 3600*second^-1; fbalb_EX_oagt3_hs_e = -999999 10^-3 mole 3600*second^-1; fbalb_EX_ocdca_e = -999999 10^-3 mole 3600*second^-1; fbalb_EX_ocdcea_e = -999999 10^-3 mole 3600*second^-1; fbalb_EX_octa_e = -999999 10^-3 mole 3600*second^-1
fbalb_EX_oh1_e = -999999 10^-3 mole 3600*second^-1; fbalb_EX_omeprazole_e = -999999 10^-3 mole 3600*second^-1; fbalb_EX_onpthl_e = -999999 10^-3 mole 3600*second^-1; fbalb_EX_orn_e = -999999 10^-3 mole 3600*second^-1; fbalb_EX_oxa_e = -999999 10^-3 mole 3600*second^-1; fbalb_EX_paf_hs_e = -999999 10^-3 mole 3600*second^-1; fbalb_EX_pchol_hs_e = -999999 10^-3 mole 3600*second^-1; fbalb_EX_pe_hs_e = -999999 10^-3 mole 3600*second^-1; fbalb_EX_peplys_e = -999999 10^-3 mole 3600*second^-1; fbalb_EX_perillyl_e = -999999 10^-3 mole 3600*second^-1; fbalb_EX_pglyc_hs_e = -999999 10^-3 mole 3600*second^-1; fbalb_EX_phe__L_e = -999999 10^-3 mole 3600*second^-1
fbalb_EX_pheacgln_e = -999999 10^-3 mole 3600*second^-1; fbalb_EX_pheme_e = -999999 10^-3 mole 3600*second^-1; fbalb_EX_phllqne_e = -999999 10^-3 mole 3600*second^-1; fbalb_EX_phyt_e = -999999 10^-3 mole 3600*second^-1; fbalb_EX_pi_e = -999999 10^-3 mole 3600*second^-1; fbalb_EX_pnto__R_e = -999999 10^-3 mole 3600*second^-1; fbalb_EX_ppa_e = -999999 10^-3 mole 3600*second^-1; fbalb_EX_pro__D_e = -999999 10^-3 mole 3600*second^-1; fbalb_EX_pro__L_e = -999999 10^-3 mole 3600*second^-1; fbalb_EX_prostgd2_e = -999999 10^-3 mole 3600*second^-1; fbalb_EX_prostge1_e = -999999 10^-3 mole 3600*second^-1; fbalb_EX_prostge2_e = -999999 10^-3 mole 3600*second^-1
fbalb_EX_prostgf2_e = -999999 10^-3 mole 3600*second^-1; fbalb_EX_ps_hs_e = -999999 10^-3 mole 3600*second^-1; fbalb_EX_ptdca_e = -999999 10^-3 mole 3600*second^-1; fbalb_EX_pydam_e = -999999 10^-3 mole 3600*second^-1; fbalb_EX_pydx_e = -999999 10^-3 mole 3600*second^-1; fbalb_EX_pydxn_e = -999999 10^-3 mole 3600*second^-1; fbalb_EX_pyr_e = -999999 10^-3 mole 3600*second^-1; fbalb_EX_rbt_e = -999999 10^-3 mole 3600*second^-1; fbalb_EX_retfa_e = -999999 10^-3 mole 3600*second^-1; fbalb_EX_retinol_9_cis_e = -999999 10^-3 mole 3600*second^-1; fbalb_EX_retinol_e = -999999 10^-3 mole 3600*second^-1; fbalb_EX_retinol_cis_11_e = -999999 10^-3 mole 3600*second^-1
fbalb_EX_retn_e = -999999 10^-3 mole 3600*second^-1; fbalb_EX_retnglc_e = -999999 10^-3 mole 3600*second^-1; fbalb_EX_retpalm_e = -999999 10^-3 mole 3600*second^-1; fbalb_EX_rib__D_e = -999999 10^-3 mole 3600*second^-1; fbalb_EX_ribflv_e = -999999 10^-3 mole 3600*second^-1; fbalb_EX_s2l2fn2m2masn_e = -999999 10^-3 mole 3600*second^-1; fbalb_EX_s2l2n2m2masn_e = -999999 10^-3 mole 3600*second^-1; fbalb_EX_sarcs_e = -999999 10^-3 mole 3600*second^-1; fbalb_EX_sel_e = -999999 10^-3 mole 3600*second^-1; fbalb_EX_ser__D_e = -999999 10^-3 mole 3600*second^-1; fbalb_EX_ser__L_e = -999999 10^-3 mole 3600*second^-1; fbalb_EX_sl__L_e = -999999 10^-3 mole 3600*second^-1
fbalb_EX_so4_e = -999999 10^-3 mole 3600*second^-1; fbalb_EX_spc_hs_e = -999999 10^-3 mole 3600*second^-1; fbalb_EX_sph1p_e = -999999 10^-3 mole 3600*second^-1; fbalb_EX_sphs1p_e = -999999 10^-3 mole 3600*second^-1; fbalb_EX_srtn_e = -999999 10^-3 mole 3600*second^-1; fbalb_EX_strch1_e = -999999 10^-3 mole 3600*second^-1; fbalb_EX_strch2_e = -999999 10^-3 mole 3600*second^-1; fbalb_EX_strdnc_e = -999999 10^-3 mole 3600*second^-1; fbalb_EX_succ_e = -999999 10^-3 mole 3600*second^-1; fbalb_EX_sucr_e = -999999 10^-3 mole 3600*second^-1; fbalb_EX_tag_hs_e = -999999 10^-3 mole 3600*second^-1; fbalb_EX_tag__D_e = -999999 10^-3 mole 3600*second^-1
fbalb_EX_taur_e = -999999 10^-3 mole 3600*second^-1; fbalb_EX_taxol_e = -999999 10^-3 mole 3600*second^-1; fbalb_EX_tchola_e = -999999 10^-3 mole 3600*second^-1; fbalb_EX_tcynt_e = -999999 10^-3 mole 3600*second^-1; fbalb_EX_tdchola_e = -999999 10^-3 mole 3600*second^-1; fbalb_EX_tethex3_e = -999999 10^-3 mole 3600*second^-1; fbalb_EX_tetpent3_e = -999999 10^-3 mole 3600*second^-1; fbalb_EX_tetpent6_e = -999999 10^-3 mole 3600*second^-1; fbalb_EX_tettet6_e = -999999 10^-3 mole 3600*second^-1; fbalb_EX_thf_e = -999999 10^-3 mole 3600*second^-1; fbalb_EX_thm_e = -999999 10^-3 mole 3600*second^-1; fbalb_EX_thmmp_e = -999999 10^-3 mole 3600*second^-1
fbalb_EX_thmtp_e = -999999 10^-3 mole 3600*second^-1; fbalb_EX_thr__L_e = -999999 10^-3 mole 3600*second^-1; fbalb_EX_thym_e = -999999 10^-3 mole 3600*second^-1; fbalb_EX_thymd_e = -999999 10^-3 mole 3600*second^-1; fbalb_EX_thyox__L_e = -999999 10^-3 mole 3600*second^-1; fbalb_EX_tmndnc_e = -999999 10^-3 mole 3600*second^-1; fbalb_EX_tolbutamide_e = -999999 10^-3 mole 3600*second^-1; fbalb_EX_tre_e = -999999 10^-3 mole 3600*second^-1; fbalb_EX_triodthy_e = -999999 10^-3 mole 3600*second^-1; fbalb_EX_triodthysuf_e = -999999 10^-3 mole 3600*second^-1; fbalb_EX_trp__L_e = -999999 10^-3 mole 3600*second^-1; fbalb_EX_tststeroneglc_e = -999999 10^-3 mole 3600*second^-1
fbalb_EX_tststerones_e = -999999 10^-3 mole 3600*second^-1; fbalb_EX_tsul_e = -999999 10^-3 mole 3600*second^-1; fbalb_EX_ttdca_e = -999999 10^-3 mole 3600*second^-1; fbalb_EX_txa2_e = -999999 10^-3 mole 3600*second^-1; fbalb_EX_tymsf_e = -999999 10^-3 mole 3600*second^-1; fbalb_EX_tyr__L_e = -999999 10^-3 mole 3600*second^-1; fbalb_EX_udp_e = -999999 10^-3 mole 3600*second^-1; fbalb_EX_ump_e = -999999 10^-3 mole 3600*second^-1; fbalb_EX_ura_e = -999999 10^-3 mole 3600*second^-1; fbalb_EX_urate_e = -999999 10^-3 mole 3600*second^-1; fbalb_EX_urea_e = -999999 10^-3 mole 3600*second^-1; fbalb_EX_uri_e = -999999 10^-3 mole 3600*second^-1
fbalb_EX_utp_e = -999999 10^-3 mole 3600*second^-1; fbalb_EX_vacc_e = -999999 10^-3 mole 3600*second^-1; fbalb_EX_val__L_e = -999999 10^-3 mole 3600*second^-1; fbalb_EX_vitd2_e = -999999 10^-3 mole 3600*second^-1; fbalb_EX_vitd3_e = -999999 10^-3 mole 3600*second^-1; fbalb_EX_whddca_e = -999999 10^-3 mole 3600*second^-1; fbalb_EX_whhdca_e = -999999 10^-3 mole 3600*second^-1; fbalb_EX_whtststerone_e = -999999 10^-3 mole 3600*second^-1; fbalb_EX_whttdca_e = -999999 10^-3 mole 3600*second^-1; fbalb_EX_xolest2_hs_e = -999999 10^-3 mole 3600*second^-1; fbalb_EX_xolest_hs_e = -999999 10^-3 mole 3600*second^-1; fbalb_EX_xoltri24_e = -999999 10^-3 mole 3600*second^-1
fbalb_EX_xoltri25_e = -999999 10^-3 mole 3600*second^-1; fbalb_EX_xoltri27_e = -999999 10^-3 mole 3600*second^-1; fbalb_EX_xyl__D_e = -999999 10^-3 mole 3600*second^-1; fbalb_EX_xylt_e = -999999 10^-3 mole 3600*second^-1; fbalb_EX_gtocophe_e = -999999 10^-3 mole 3600*second^-1